CARD6: innate immunity interactions
Curated in InnateDB. Organism: Homo sapiens.

CARD6 physically interacts with CARD8 (physical interaction). anti tag coimmunoprecipitation, kidney cell line, PMID 12775719
CARD6 physically interacts with NLRP1 (physical interaction). anti tag coimmunoprecipitation, kidney cell line, PMID 12775719
CARD6 physically interacts with RIPK1 (physical interaction). anti tag coimmunoprecipitation, kidney cell line, PMID 16418290
CARD6 physically interacts with RIPK2 (physical interaction). anti tag coimmunoprecipitation, kidney cell line, PMID 16418290; anti tag coimmunoprecipitation, kidney cell line, PMID 12775719
NOD1 physically interacts with CARD6 (physical interaction). anti tag coimmunoprecipitation, kidney cell line, PMID 12775719